Pathway figure: Cooperative disruption of signaling network downstream of mutated KRAS
Paper: Significance of KRAS/PAK1/Crk pathway in non-small cell lung cancer oncogenesis. Fariborz Mortazavi, et al. BMC Cancer. 2015;15:381. PMC4477307, Figure 10
Possible Homo sapiens genes, matched automatically to the figure's text: KRAS, TIAM1, RAC1, RALGDS, PAK1, SOS1, CDH1, BAD, CRK

Caption: Cooperative disruption of signaling network downstream of mutated KRAS. Schematic view of KRAS/PAK1/Crk signaling pathway is demonstrated. Partial inhibition of KRAS signaling output by tolerable dose of prenylation inhibitors (i.e., FTI + GGTI) in addition to inhibition of a prominent KRAS effector (i.e., PAK1) result in dramatic anti-tumor effects. FTI: farnesyltransferase inhibitor, GGTI: geranylgeranyltransferase inhibitor, PAK1I: p21 associated kinase 1 inhibitor.
